MNXR159427: 2-lysophosphatidylethanolamine O-acyl transferase (18:0/22:6(4Z,7Z,10Z,13Z,16Z,19Z))

Reaction: Phosphatidylethanolamine(18:0/22:6(4Z,7Z,10Z,13Z,16Z,19Z)) + CoA = (4Z,7Z,10Z,13Z,16Z,19Z)-docosahexaenoyl-CoA + 1-octadecanoyl-sn-glycero-3-phosphoethanolamine
Not balanced or not checked.
Compounds:
- Phosphatidylethanolamine(18:0/22:6(4Z,7Z,10Z,13Z,16Z,19Z)) (MNXM1093874; biggM:pe180226n3)
- CoA (MNXM727276; chebi:57287), C21H32N7O16P3S, charge -4, SMILES CC(C)(COP(=O)([O-])OP(=O)([O-])OC[C@H]1O[C@@H](N2C=NC3=C2N=CN=C3N)[C@H](O)[C@@H]1OP(=O)([O-])[O-])[C@@H](O)C(=O)NCCC(=O)NCCS
- (4Z,7Z,10Z,13Z,16Z,19Z)-docosahexaenoyl-CoA (MNXM1104405; chebi:74298), C43H62N7O17P3S, charge -4, SMILES CC/C=C\C/C=C\C/C=C\C/C=C\C/C=C\C/C=C\CCC(=O)SCCNC(=O)CCNC(=O)[C@H](O)C(C)(C)COP(=O)([O-])OP(=O)([O-])OC[C@H]1O[C@@H](N2C=NC3=C2N=CN=C3N)[C@H](O)[C@@H]1OP(=O)([O-])[O-]
- 1-octadecanoyl-sn-glycero-3-phosphoethanolamine (MNXM722840; chebi:75036), C23H48NO7P, charge 0, SMILES CCCCCCCCCCCCCCCCCC(=O)OC[C@@H](O)COP(=O)([O-])OCC[NH3+]

The same reaction in each source database:
- BiGG LPEAT_STC_DHA_sn2_c (2-lysophosphatidylethanolamine O-acyl transferase (18:0/22:6(4Z,7Z,10Z,13Z,16Z,19Z))): Coenzyme A + Phosphatidylethanolamine(18:0/22:6(4Z,7Z,10Z,13Z,16Z,19Z)) = Cervonyl coenzyme A + 1-Acyl-sn-glycero-3-phosphoethanolamine (n-C18:0)
